# yqjY to yqkC operon

Organism: Bacillus subtilis 168
Source: SubtiWiki

Genes in order:
1. yqjY (BSU_23690): unknown
2. yqjZ (BSU_23680): unknown
3. yqkA (BSU_23670): unknown
4. yqkB (BSU_23660): unknown
5. yqkC (BSU_23650): unknown

Repressed by: lexA
